Organism: Homo sapiens

Steps (the source gives no order; links and order are inferred where one step's product is used by another):

Reaction 1: Transport
Reaction: HIF-1-alpha (HIF1A) [cytoplasm] -> HIF-1-alpha (HIF1A) [nucleus]
Activated by: the process response to hypoxia
Inhibited by: HSP90 (HSP90AA1)
Leads to: step 2

Reaction 2: Complex assembly
Reaction: ARNT + CREB (CREB1) + c-JUN + p300 (EP300) + HIF-1-alpha (HIF1A) + JAB1 (COPS5) -> HIF-1-alpha/ARNT/CREB/p300/JAB1/c-JUN
Takes place in: nucleus
Activated by: the process response to hypoxia
Inhibited by: aspartate beta-hydroxylase (ASPH)
Where:
  HIF-1-alpha/ARNT/CREB/p300/JAB1/c-JUN = complex of HIF-1-alpha (HIF1A), c-JUN, JAB1 (COPS5), p300 (EP300), ARNT, CREB (CREB1)
Leads to: step 3, step 7, step 8, step 9, step 5, step 10, step 11

Reaction 3: Gene expression
Product: glucose transporters
Takes place in: cytoplasm
Activated by: the process response to hypoxia | HIF-1-alpha/ARNT/CREB/p300/JAB1/c-JUN [nucleus]
Leads to: step 4

Reaction 4: Transport
Reaction: glucose transporters [cytoplasm] -> glucose transporters
Activated by: the process response to hypoxia

Reaction 5: Gene expression
Product: glycolytic enzymes
Activated by: the process response to hypoxia | HIF-1-alpha/ARNT/CREB/p300/JAB1/c-JUN [nucleus]
Leads to: step 6

Reaction 6
Reaction: glucose -> pyruvate + atp
Enzyme or catalyst: glycolytic enzymes
Activated by: the process response to hypoxia

Reaction 7: Gene expression
Product: VEGF (VEGFA)
Activated by: the process response to hypoxia | HIF-1-alpha/ARNT/CREB/p300/JAB1/c-JUN [nucleus]

Reaction 8: Gene expression
Product: lactic dehydrogenase (LDHA)
Activated by: the process response to hypoxia | HIF-1-alpha/ARNT/CREB/p300/JAB1/c-JUN [nucleus]

Reaction 9: Gene expression
Product: EPO
Activated by: the process response to hypoxia | HIF-1-alpha/ARNT/CREB/p300/JAB1/c-JUN [nucleus]

Reaction 10: Gene expression
Product: NOS III (NOS3)
Activated by: the process response to hypoxia | HIF-1-alpha/ARNT/CREB/p300/JAB1/c-JUN [nucleus]

Reaction 11: Gene expression
Product: ET-1 (EDN1)
Activated by: the process response to hypoxia | HIF-1-alpha/ARNT/CREB/p300/JAB1/c-JUN [nucleus]

Reaction 12
Reaction: HIF-1-alpha (HIF1A) [cytoplasm] -> HIF-1-alpha (HIF1A) {active}
Enzyme or catalyst: P4HB
Leads to: step 13

Reaction 13: Complex assembly
Reaction: VHL/E2/ubiquitin + HIF-1-alpha (HIF1A) {active} -> VHL/E2/HIF-1-alpha/ubiquitin
Where:
  VHL/E2/ubiquitin = complex of E2 (UBE2A), ubiquitin, VHL
  VHL/E2/HIF-1-alpha/ubiquitin = complex of E2 (UBE2A), HIF-1-alpha (HIF1A) {active}, ubiquitin, VHL

Participating genes (16): ARNT, ASPH, COPS5, CREB1, EDN1, EP300, EPO, HIF1A, HSP90AA1, JUN, LDHA, NOS3, P4HB, UBE2A, VEGFA, VHL

Pathway: hypoxia-inducible factor in the cardivascular system
BioCarta (as imported by the Pathway Interaction Database) hifpathway